Bc1 (MGI:MGI:104905)
GO-CAM causal activity model. Organism: Mus musculus.

Annotated activities:
- Bc1 acts causally upstream of or within adult locomotory behavior [mutant phenotype: PMID 15302134]
- Bc1 acts causally upstream of or within negative regulation of translational initiation [sequence orthology: GO_REF:0000008]
- Bc1 has translation initiation factor binding [sequence orthology: GO_REF:0000008]
- Bc1 has translation repressor activity, non-nucleic acid binding [sequence orthology: GO_REF:0000008]
Other statements:
- Bc1 (located in cytoplasm) [direct assay: PMID 2426405]